Compound: 4-Hydroxyaniline
KEGG compound C02372
Also called: 4-Aminophenol; p-Aminophenol; 4-Aminobenzenol

## Properties
  Formula: C6H7NO
  Exact mass: 109.0528
  Mol weight: 109.13

## Reactions
  4-Aminobenzoate + Oxygen + NADH + H+ <=> 4-Hydroxyaniline + CO2 + NAD+ + H2O (R02561, EC 1.14.13.27)
  4-Aminobenzoate + Oxygen + NADPH + H+ <=> 4-Hydroxyaniline + CO2 + NADP+ + H2O (R02562, EC 1.14.13.27)
  Hydroquinone + Nitrite + 7 H+ + 6 e- <=> 4-Hydroxyaniline + 3 H2O (R05482)
  Aminoparathion + H2O <=> Diethylthiophosphoric acid + 4-Hydroxyaniline (R05485)
  4-Hydroxyaniline + H2O <=> p-Benzoquinone + Ammonia (R06852, EC 1.4.-.-)

## Pathways
  Aminobenzoate degradation (map00627)
  Microbial metabolism in diverse environments (map01120)

## Cross-references
  CAS: 123-30-8
  PubChem: 5414
  ChEBI: 17602
  PDB-CCD: 4NL[PDBj]
  NIKKAJI: J3.620J
